MNXR154789: reaction in the MetaNetX namespace

Reaction: Carbamoyl phosphate (MNXM1092721) + L-aspartate (MNXM1364497) = N-carbamoyl-L-aspartate (MNXM1093426) + phosphate (MNXM9)
Not balanced or not checked.
Compounds:
- Carbamoyl phosphate (MNXM1092721; biggM:cmylphosph)
- L-aspartate (MNXM1364497; chebi:29991), C4H6NO4, charge -1, SMILES [NH3+][C@@H](CC(=O)[O-])C(=O)[O-]
- N-carbamoyl-L-aspartate (MNXM1093426; biggM:ncmylasp)
- phosphate (MNXM9; chebi:43474), HO4P, charge -2, SMILES [H]OP(=O)([O-])[O-]

The same reaction in each source database:
- BiGG ASPCMY: H+ + Phosphate + N-carbamoyl-L-aspartate = L-Aspartate + Carbamoyl phosphate
